Pathway: pentose phosphate pathway
Organism: Shigella sonnei

Class: Carbohydrate degradation

Sub-pathway: D-ribulose 5-phosphate from D-glucose 6-phosphate (oxidative stage)
Step 3 of 3: 6-phosphogluconate dehydrogenase, decarboxylating, gene gnd, UniProt P41580, EC 1.1.1.44
  6-phospho-D-gluconate + NADP(+) = D-ribulose 5-phosphate + CO2 + NADPH [RHEA:10116]
  Evidence for the pathway: by similarity
